MNXR169543: protein N-terminal glutamine amidohydrolase

Reaction: N-terminal L-glutamyl-[protein] + NH4(+) = N-terminal L-glutaminyl-[protein] + H2O
Not balanced or not checked.
EC numbers: 3.5.1.122 (protein N-terminal glutamine amidohydrolase)

The same reaction in each source database:
- Rhea 50680: N-terminal L-glutaminyl-[protein] + H2O = N-terminal L-glutamyl-[protein] + NH4(+)
